Molybdopterin biosynthesis in Deinococcus geothermalis (strain DSM 11300 / CIP 105573 / AG-3a)

Class: Cofactor biosynthesis

Member: Cyclic pyranopterin monophosphate synthase, gene moaC (Dgeo_0338), UniProt Q1J1J3, EC 4.6.1.17
  (8S)-3',8-cyclo-7,8-dihydroguanosine 5'-triphosphate = cyclic pyranopterin phosphate + diphosphate [RHEA:49580]
  Evidence for the pathway: by sequence model
